NDUFS3 (Homo sapiens): relations recorded in Recon X
Pathway Commons derived these pairs by rule from the database's reactions. Any PMIDs belong to those reactions, and may not test the pair.

NDUFS3 catalyses a step that follows the step catalysed by ABAT [PMID 2925663, 7721088, 8155713, 8269919, 8786138, 9417993 and 1 more]; ALDH1B1 [PMID 7180843, 10453733, 11047755, 19185523, 19185524]; ALDH2 [PMID 7180843, 10453733, 11047755, 19185523, 19185524]; ALDH3A2 [PMID 7180843, 10453733, 11047755, 19185523, 19185524]; ALDH7A1 [PMID 7180843, 10453733, 11047755, 19185523, 19185524]; ALDH9A1 [PMID 7180843, 10453733, 11047755, 19185523, 19185524]; CFAP410 [PMID 340460, 2115809, 2923620, 3338458, 7180843, 8401296 and 8 more]; COQ3 [PMID 1965190, 7180843, 7380842, 10777520, 11051212, 19185523 and 1 more]; ENTPD1 [PMID 3081514, 7180843, 19185523, 19185524]; ENTPD3 [PMID 3081514, 7180843, 19185523, 19185524]; ENTPD8 [PMID 3081514, 7180843, 19185523, 19185524]; LEFTY1 [PMID 3597357, 7180843, 9214289, 19185523, 19185524]; MARK1 [PMID 340460, 2115809, 2923620, 3338458, 7180843, 8401296 and 8 more]; PFKL [PMID 340460, 2115809, 2923620, 3338458, 7180843, 8401296 and 8 more]; PFKM [PMID 340460, 2115809, 2923620, 3338458, 7180843, 8401296 and 8 more]; PFKP [PMID 340460, 2115809, 2923620, 3338458, 7180843, 8401296 and 8 more]; PYCR1 [PMID 3597357, 7180843, 9214289, 19185523, 19185524]; PYCR2 [PMID 3597357, 7180843, 9214289, 19185523, 19185524]; PYCR3 [PMID 3597357, 7180843, 9214289, 19185523, 19185524]; VNN1 [PMID 7180843, 10453733, 11047755, 19185523, 19185524]; VNN2 [PMID 7180843, 10453733, 11047755, 19185523, 19185524]; VNN3P [PMID 7180843, 10453733, 11047755, 19185523, 19185524].
NDUFS3 catalyses a step that precedes the step catalysed by ABAT [PMID 2925663, 7721088, 8155713, 8269919, 8786138, 9417993 and 1 more]; ALDH1B1 [PMID 7180843, 10453733, 11047755, 19185523, 19185524]; ALDH2 [PMID 7180843, 10453733, 11047755, 19185523, 19185524]; ALDH3A2 [PMID 7180843, 10453733, 11047755, 19185523, 19185524]; ALDH7A1 [PMID 7180843, 10453733, 11047755, 19185523, 19185524]; ALDH9A1 [PMID 7180843, 10453733, 11047755, 19185523, 19185524]; CFAP410 [PMID 340460, 2115809, 2923620, 3338458, 7180843, 8401296 and 8 more]; ENTPD1 [PMID 3081514, 7180843, 19185523, 19185524]; ENTPD3 [PMID 3081514, 7180843, 19185523, 19185524]; ENTPD8 [PMID 3081514, 7180843, 19185523, 19185524]; LEFTY1 [PMID 3597357, 7180843, 9214289, 19185523, 19185524]; MARK1 [PMID 340460, 2115809, 2923620, 3338458, 7180843, 8401296 and 8 more]; PFKL [PMID 340460, 2115809, 2923620, 3338458, 7180843, 8401296 and 8 more]; PFKM [PMID 340460, 2115809, 2923620, 3338458, 7180843, 8401296 and 8 more]; PFKP [PMID 340460, 2115809, 2923620, 3338458, 7180843, 8401296 and 8 more]; PYCR1 [PMID 3597357, 7180843, 9214289, 19185523, 19185524]; PYCR2 [PMID 3597357, 7180843, 9214289, 19185523, 19185524]; PYCR3 [PMID 3597357, 7180843, 9214289, 19185523, 19185524]; VNN1 [PMID 7180843, 10453733, 11047755, 19185523, 19185524]; VNN2 [PMID 7180843, 10453733, 11047755, 19185523, 19185524]; VNN3P [PMID 7180843, 10453733, 11047755, 19185523, 19185524].
NDUFS3 controls consumption of 4-Aminobutanoate [PMID 2925663, 8155713, 8269919, 8786138, 9417993]; 4-ammoniobutanal [PMID 2925663, 8155713, 8269919, 8786138, 9417993]; coenzyme Q10 [PMID 7180843, 9878551, 11695836, 12231006, 12837546, 14741580 and 5 more].
NDUFS3 controls production of 4-Aminobutanoate [PMID 2925663, 8155713, 8269919, 8786138, 9417993]; 4-ammoniobutanal [PMID 2925663, 8155713, 8269919, 8786138, 9417993]; ubiquinol-10 [PMID 7180843, 19185523, 19185524].
NDUFS3 is in a complex with NDUFA1 [PMID 12611891, 14681455, 16756485, 16828051, 24344204, 30030361]; NDUFA10 [PMID 12611891, 14681455, 16756485, 16828051, 24344204, 30030361]; NDUFA11 [PMID 12611891, 14681455, 15317750, 16756485, 16828051, 24344204 and 1 more]; NDUFA12 [PMID 12611891, 14681455, 15317750, 16756485, 16828051, 24344204 and 1 more]; NDUFA13 [PMID 12611891, 14681455, 15317750, 16756485, 16828051, 24344204 and 1 more]; NDUFA2 [PMID 12611891, 12941961, 14681455, 15317750, 16756485, 16828051 and 2 more]; NDUFA3 [PMID 12611891, 14681455, 16756485, 16828051, 24344204, 30030361]; NDUFA4 [PMID 12611891]; NDUFA5 [PMID 12611891, 14681455, 15317750, 16756485, 16828051, 24344204 and 1 more]; NDUFA6 [PMID 12611891, 12941961, 14681455, 16756485, 16828051, 17557076 and 2 more]; NDUFA7 [PMID 12611891, 14681455, 15317750, 16756485, 16828051, 24344204 and 1 more]; NDUFA8 [PMID 12611891, 14681455, 16756485, 16828051, 24344204, 30030361]; NDUFA9 [PMID 12611891, 12941961, 14681455, 16756485, 16828051, 17557076 and 2 more]; NDUFAB1 [PMID 12611891, 14681455, 16756485, 16828051, 24344204, 30030361]; NDUFB1 [PMID 12611891, 14681455, 16756485, 16828051, 24344204, 30030361]; NDUFB10 [PMID 12611891, 14681455, 16756485, 16828051, 24344204, 30030361]; NDUFB2 [PMID 12611891, 14681455, 16756485, 16828051, 24344204, 30030361]; NDUFB3 [PMID 12611891, 14681455, 16756485, 16828051, 24344204, 30030361]; NDUFB4 [PMID 12611891, 14681455, 16756485, 16828051, 24344204, 30030361]; NDUFB5 [PMID 12611891, 14681455, 16756485, 16828051, 24344204, 30030361]; NDUFB6 [PMID 12611891, 12941961, 14681455, 16756485, 16828051, 17557076 and 2 more]; NDUFB7 [PMID 12611891, 14681455, 16756485, 16828051, 24344204, 30030361]; NDUFB8 [PMID 12611891, 14681455, 16756485, 16828051, 24344204, 30030361]; NDUFB9 [PMID 12611891, 14681455, 16756485, 16828051, 24344204, 30030361]; NDUFC1 [PMID 12611891, 14681455, 16756485, 16828051, 24344204, 30030361].
NDUFS3 is in a complex with NDUFC2 [PMID 12611891, 14681455, 16756485, 16828051, 24344204, 30030361]; NDUFS1 [PMID 12611891, 14681455, 15317750, 16756485, 16828051, 24344204 and 1 more]; NDUFS2 [PMID 12611891, 12941961, 14681455, 15317750, 16756485, 16828051 and 2 more]; NDUFS4 [PMID 12611891, 12941961, 14681455, 15317750, 16756485, 16828051 and 2 more]; NDUFS5 [PMID 12611891, 12941961, 14681455, 16756485, 16828051, 24344204 and 1 more]; NDUFS6 [PMID 12611891, 14681455, 15317750, 16756485, 16828051, 24344204 and 1 more]; NDUFS7 [PMID 12611891, 12941961, 14681455, 15317750, 16756485, 16828051 and 3 more]; NDUFS8 [PMID 12611891, 14681455, 15317750, 16756485, 16828051, 24344204 and 1 more]; NDUFV1 [PMID 12611891, 14681455, 15317750, 16756485, 16828051, 24344204 and 1 more]; NDUFV2 [PMID 12611891, 12941961, 14681455, 15317750, 16756485, 16828051 and 2 more]; NDUFV3 [PMID 12611891, 14681455, 15317750, 16756485, 16828051, 24344204 and 1 more]; TUSC3.